MNXR147195: L-amino-aicd:NAD+ oxidoreductase (deaminating)

Reaction: NADH (MNXM10) + NH4(+) (MNXM729302) + 2-Oxo acid (MNXM730326) = an L-alpha-amino acid (MNXM381) + NAD(+) (MNXM8) + H2O (WATER)
Not balanced or not checked.
Compounds:
- NADH (MNXM10; chebi:57945), C21H27N7O14P2, charge -2, SMILES NC(=O)C1=CN([C@@H]2O[C@H](COP(=O)([O-])OP(=O)([O-])OC[C@H]3O[C@@H](N4C=NC5=C4N=CN=C5N)[C@H](O)[C@@H]3O)[C@@H](O)[C@H]2O)C=CC1
- NH4(+) (MNXM729302; chebi:28938), H4N, charge 1, SMILES [H][N+]([H])([H])[H]
- 2-Oxo acid (MNXM730326; seedM:cpd11625), C2O3*, charge -1, SMILES [*]C(=O)C(=O)[O-]
- an L-alpha-amino acid (MNXM381; chebi:59869), C2H4NO2*, charge 0, SMILES [*][C@H]([NH3+])C(=O)[O-]
- NAD(+) (MNXM8; chebi:57540), C21H26N7O14P2, charge -1, SMILES NC(=O)C1=CC=C[N+]([C@@H]2O[C@H](COP(=O)([O-])OP(=O)([O-])OC[C@H]3O[C@@H](N4C=NC5=C4N=CN=C5N)[C@H](O)[C@@H]3O)[C@@H](O)[C@H]2O)=C1
- H2O (WATER; mnx:WATER), H2O, charge 0, SMILES [H]O[H]
EC numbers: 1.4.1.5 (L-amino-acid dehydrogenase)

The same reaction in each source database:
- ModelSEED rxn05948 (L-amino-aicd:NAD+ oxidoreductase (deaminating); R01258): H2O + NAD + L-Amino acid = NADH + NH3 + H+ + 2-Oxo acid
